# ACVR1B-FKBP1A-SMAD7-SMURF1 complex

Organism: Homo sapiens
Source: CORUM
Cell line: HEK293 cells
Purification: coimmunoprecipitation
Reference: PMID 16720724

FKBP1A forms a complex with SMAD7 on the activated type I receptor (ACVR1B), and recruits the E3 ubiquitin ligase, SMURF1, to the receptor to promote its ubiquitination.

Subunits (4):
- ACVR1B (activin A receptor type 1B): Activin receptor type-1B
- FKBP1A (FKBP prolyl isomerase 1A): Peptidyl-prolyl cis-trans isomerase FKBP1A
- SMAD7 (SMAD family member 7): Mothers against decapentaplegic homolog 7
- SMURF1 (SMAD specific E3 ubiquitin protein ligase 1): E3 ubiquitin-protein ligase SMURF1

Synonyms: ALK4-FKBP1A-SMAD7-SMURF1 complex
Functions: regulation of activin receptor signaling pathway
Drugs: Using co-immunoprecipitation experiments, it was shown that tacrolimus (FK-506) inhibits the formation of the ACVR1B-FKBP1A-SMAD7-SMURF1 complex (PMID: 16720724).
